Dimethylallyl diphosphate biosynthesis in Thioalkalivibrio sulfidiphilus (strain HL-EbGR7)

Class: Isoprenoid biosynthesis

Sub-pathway: dimethylallyl diphosphate from (2E)-4-hydroxy-3-methylbutenyl diphosphate
Step 1 of 1: 4-hydroxy-3-methylbut-2-enyl diphosphate reductase, gene ispH (Tgr7_3219), UniProt B8GQR4, EC 1.17.7.4
  isopentenyl diphosphate + 2 oxidized [2Fe-2S]-[ferredoxin] + H2O = (2E)-4-hydroxy-3-methylbut-2-enyl diphosphate + 2 reduced [2Fe-2S]-[ferredoxin] + 2 H(+) [RHEA:24488]
  dimethylallyl diphosphate + 2 oxidized [2Fe-2S]-[ferredoxin] + H2O = (2E)-4-hydroxy-3-methylbut-2-enyl diphosphate + 2 reduced [2Fe-2S]-[ferredoxin] + 2 H(+) [RHEA:24825]
  Cofactors: [4Fe-4S] cluster
  Evidence for the pathway: by sequence model
